bergenin
Homo sapiens, Comparative Toxicogenomics Database, MeSH C006741

Interactions in context:
- bergenin inhibits the reaction [Hydrogen Peroxide results in decreased activity of CAT protein] (PMID 34499403)
- PPARG protein promotes the reaction [bergenin inhibits the reaction [Hydrogen Peroxide results in decreased activity of CAT protein]] (PMID 34499403)
- bergenin inhibits the reaction [Hydrogen Peroxide results in increased phosphorylation of NFKBIA protein] (PMID 34499403)
- bergenin inhibits the reaction [Hydrogen Peroxide results in decreased expression of PPARG protein] (PMID 34499403)
- bergenin inhibits the reaction [Hydrogen Peroxide results in increased phosphorylation of RELA protein] (PMID 34499403)

Effects on cell and tissue processes:
- bergenin inhibits the reaction [Hydrogen Peroxide results in increased glutathione metabolic process], in Nucleus Pulposus, Cells, Cultured (PMID 34499403)
- bergenin inhibits the reaction [[Hydrogen Peroxide results in increased glutathione metabolic process] which results in decreased abundance of Glutathione], in Nucleus Pulposus, Cells, Cultured (PMID 34499403)
- PPARG protein promotes the reaction [bergenin inhibits the reaction [Hydrogen Peroxide results in increased glutathione metabolic process]], in Nucleus Pulposus, Cells, Cultured (PMID 34499403)
- PPARG protein promotes the reaction [bergenin inhibits the reaction [[Hydrogen Peroxide results in increased glutathione metabolic process] which results in decreased abundance of Glutathione]], in Nucleus Pulposus, Cells, Cultured (PMID 34499403)
- bergenin inhibits the reaction [Hydrogen Peroxide results in increased negative regulation of cell population proliferation], in Nucleus Pulposus, Cells, Cultured (PMID 34499403)
- PPARG protein promotes the reaction [bergenin inhibits the reaction [Hydrogen Peroxide results in increased negative regulation of cell population proliferation]], in Nucleus Pulposus, Cells, Cultured (PMID 34499403)
- bergenin inhibits the reaction [Hydrogen Peroxide results in increased negative regulation of superoxide dismutase activity], in Nucleus Pulposus, Cells, Cultured (PMID 34499403)
- PPARG protein promotes the reaction [bergenin inhibits the reaction [Hydrogen Peroxide results in increased negative regulation of superoxide dismutase activity]], in Nucleus Pulposus, Cells, Cultured (PMID 34499403)
- bergenin inhibits the reaction [Hydrogen Peroxide results in increased peptidase activator activity involved in apoptotic process], in Nucleus Pulposus, Cells, Cultured (PMID 34499403)
- PPARG protein promotes the reaction [bergenin inhibits the reaction [Hydrogen Peroxide results in increased peptidase activator activity involved in apoptotic process]], in Nucleus Pulposus, Cells, Cultured (PMID 34499403)
- bergenin inhibits the reaction [Hydrogen Peroxide results in increased positive regulation of apoptotic process], in Nucleus Pulposus, Cells, Cultured (PMID 34499403)
- PPARG protein promotes the reaction [bergenin inhibits the reaction [Hydrogen Peroxide results in increased positive regulation of apoptotic process]], in Nucleus Pulposus, Cells, Cultured (PMID 34499403)
- bergenin inhibits the reaction [Hydrogen Peroxide results in increased positive regulation of cytolysis], in Nucleus Pulposus, Cells, Cultured (PMID 34499403)
- PPARG protein promotes the reaction [bergenin inhibits the reaction [Hydrogen Peroxide results in increased positive regulation of cytolysis]], in Nucleus Pulposus, Cells, Cultured (PMID 34499403)
- bergenin inhibits the reaction [Hydrogen Peroxide results in increased positive regulation of reactive oxygen species biosynthetic process], in Nucleus Pulposus, Cells, Cultured (PMID 34499403)
- PPARG protein promotes the reaction [bergenin inhibits the reaction [Hydrogen Peroxide results in increased positive regulation of reactive oxygen species biosynthetic process]], in Nucleus Pulposus, Cells, Cultured (PMID 34499403)
